MAP2K1 (mitogen-activated protein kinase kinase 1)
Signalling relations curated in SPIKE. Organism: Homo sapiens.

- Member of: MKK1/2 (family); MEK1:ERK-1 (complex)
- Upstream: MIR424 inhibits (-) MAP2K1. Luciferase activity assay [Mouillet 2010, PMID 20065103]
- Upstream: MIR34A inhibits (-) MAP2K1. Luciferase activity assay [Ichimura 2010, PMID 20299489]
- Upstream: PAK activates (+) MAP2K1 by phosphorylation [Slack-Davis 2003, PMID 12876277]
- Upstream: MAP3K8 activates (+) MAP2K1 by phosphorylation [Rousseau 2008, PMID 18187448]
- Upstream: PAK1 activates (+) MAP2K1 by phosphorylation [Frost 1997, PMID 9351825]
- Upstream: MAP2K1 activates (+) MAP2K1 by phosphorylation [Zheng 1993, PMID 8226933]
- Upstream: BRAF activates (+) MAP2K1 by phosphorylation [Junttila 2008, PMID 18039929]
- Upstream: ARAF activates (+) MAP2K1 by phosphorylation [Wu 1996, PMID 8621729] [Junttila 2008, PMID 18039929]
- Upstream: RAF1 activates (+) MAP2K1 by phosphorylation [Gardner 1993, PMID 8394352] [Chung 2006, PMID 17053865] [Wu 1996, PMID 8621729] [McCubrey 2008, PMID 18337766]
- Upstream: EGFR activates (+) MAP2K1 by phosphorylation [Deshmukh 2005, PMID 15531749]
- Downstream: MAP2K1 activates (+) MAPK3 by phosphorylation [Butch 1996, PMID 8626767] [Zheng 1993, PMID 8226933] [Yung 2000, PMID 10748187]
- Downstream: MAP2K1 activates (+) MAPK1 by phosphorylation [Bissonauth 2006, PMID 16887817]
- Downstream: MAP2K1 activates (+) MAP2K1 by phosphorylation [Zheng 1993, PMID 8226933]
- Downstream: MAP2K1 activates (+) ERK by phosphorylation, acting on MAPK6 [Zheng 2006, PMID 16251502]
- Interacts with: BIRC6 (IP) [PMID 18329369]; MAP3K1 [PMID 8385802, 17110930]; CROT [PMID 15169888]; EGFR [PMID 12556561]; TRIB3 (Y2H) [PMID 15299019, 17145710]; WNK1 (Y2H) [PMID 20936779]; ZHX2 [PMID 17979178]; TRIB1 (Y2H) [PMID 15299019, 17145710]; HLA-B (Y2H) [PMID 17145710, 17353931]; RAF1 [PMID 9677429, 19197339]; MAPK14 [PMID 12697810]; CFLAR (IP) [PMID 17110930]; MAPK1 [PMID 8670897, 17255949]; MAPK3 (IP) [PMID 19197339]